A biochemical reaction

Equation:
dTDP-L-rhamnose + GlcNAc-pyrophosphoryldecaprenol <=> dTDP + Rhamnosyl-N-acetyl-glucosaminyl-decaprenyl diphosphate

Compounds:
dTDP (C00363, C10H16N2O11P2)
dTDP-L-rhamnose (C03319, C16H26N2O15P2)

Pathways:
Arabinogalactan biosynthesis - Mycobacterium (map00572)
Metabolic pathways (map01100)

Modules:
Galactofuranan biosynthesis, decaprenyl phosphate + UDP-GlcNAc (+ dTDP-Rha/UDP-Galf) => GL-5 (M00888)

Name of this reaction: dTDP-6-deoxy-beta-L-mannose:N-acetyl-alpha-D-glucosaminyl-diphospho-trans,octacis-decaprenol 3-alpha-L-rhamnosyltransferase
KEGG reaction R12077

Enzymes:
N-acetylglucosaminyl-diphospho-decaprenol L-rhamnosyltransferase (EC 2.4.1.289)

Orthologs:
N-acetylglucosaminyl-diphospho-decaprenol L-rhamnosyltransferase (wbbL, K16870)

Comment:
Same as: R10175
